A new model for the regulation of the ASK1-dependent signaling pathway by H2O2
REDOX Reaction at ASK1-Cys250 Is Essential for Activation of JNK and Induction of Apoptosis. Philippe J. Nadeau, et al. Mol Biol Cell. 2009 Aug 15;20(16):3628-3637. PMC2777923, F5

A new model for the regulation of the ASK1-dependent signaling pathway by H2O2. In untreated cells, ASK1 oligomers are associated with other interactors (triangle) in a complex of 1500 to 3000 kDa called the ASK1 signalosome. In this complex, Cys32 of Trx1 binds to and masks Cys250 of ASK1 likely via a slower thiol reductase activity (see text for details). Stimulation of cells with H2O2 induces the formation of the active ASK1 signalosme (<3000 kDa) in which ASK1 is phosphorylated (P). This occurs simultaneously with the lost of thiol reductase activity of Trx1 and its dissociation from Cys250. This cysteine is essential for JNK activation after H2O2 treatment. The exact role of Cys250 in this mechanism is unknown. One possible scenario, illustrated in this figure, shows the Cys250-dependent association of a H2O2-specific interactor (Factor X) with ASK1. In addition, H2O2 induces an association between Cys32 of Trx1 on Cys22,30 of ASK1, also via a slower thiol reductase activity, like on Cys250 of ASK1. Moreover, disulfide-bonded (thick curved line) multimers of ASK1 are formed and are reduced by Trx1.

Candidate Homo sapiens genes, from OCR of the figure and alias matching: MAPK10, MAPK8, MAPK9, DBF4
